LRRC49: pathway-derived functional interactions
Reactome functional interaction network. Organism: Homo sapiens.

LRRC49 is functionally linked, without direction, to [same complex] NICN1, TPGS1, TPGS2, TTLL1.